Organism: Geotalea daltonii (strain DSM 22248 / JCM 15807 / FRC-32) (Geobacter daltonii)

Sub-pathway: L-arginine from L-ornithine and carbamoyl phosphate
Step 2 of 3: Argininosuccinate synthase, gene argG (Geob_1124), UniProt B9M374, EC 6.3.4.5
  L-citrulline + L-aspartate + ATP = 2-(N(omega)-L-arginino)succinate + AMP + diphosphate + H(+) [RHEA:10932]
  Location: Cytoplasm
  Evidence for the pathway: by sequence model
Step 3 of 3: Argininosuccinate lyase, gene argH (Geob_1127), UniProt B9M377, EC 4.3.2.1
  2-(N(omega)-L-arginino)succinate = fumarate + L-arginine [RHEA:24020]
  Location: Cytoplasm
  Evidence for the pathway: by sequence model

Sub-pathway: N(2)-acetyl-L-ornithine from L-glutamate
Step 2 of 4: Acetylglutamate kinase, gene argB (Geob_1121), UniProt B9M371, EC 2.7.2.8
  N-acetyl-L-glutamate + ATP = N-acetyl-L-glutamyl 5-phosphate + ADP [RHEA:14629]
  Location: Cytoplasm
  Evidence for the pathway: by sequence model
Step 3 of 4: N-acetyl-gamma-glutamyl-phosphate reductase, gene argC (Geob_3642), UniProt B9M6W2, EC 1.2.1.38
  N-acetyl-L-glutamate 5-semialdehyde + phosphate + NADP(+) = N-acetyl-L-glutamyl 5-phosphate + NADPH + H(+) [RHEA:21588]
  Location: Cytoplasm
  Evidence for the pathway: by sequence model

Pathway: L-arginine biosynthesis (amino-acid biosynthesis) in Geotalea daltonii (strain DSM 22248 / JCM 15807 / FRC-32) (Geobacter daltonii).
